Bcep18194_B0628 regulon
Burkholderia glumae BGR1, RegPrecise 3

Regulator family: GntR/Others
Regulator locus tag: bglu_1g17950
Regulog: Bcep18194_B0628 - Burkholderia
Regulator type: Transcription factor
Size: 5 genes in 1 operons
Method: comparative genomics reconstruction; positions are relative to the first gene's start codon

Regulated operons:
Operon COG4948-bglu_1g17980-Bamb_1219-fucP-Bamb_4443
  Site: ATTGGCTGGACCATT at -114 (score 5.1)
  COG4948 (bglu_1g17990): L-fuconate dehydratase (EC 4.2.1.68)
  bglu_1g17980: dehydrogenase clustered with L-fuconate utilization genes
  Bamb_1219 (bglu_1g17970): Possible alternative L-fucose mutarotase
  fucP (bglu_1g17960): L-fucose transporter
  Bamb_4443 (bglu_1g17950): Transcriptional regulator, GntR family
